S-adenosyl-L-methionine biosynthesis in Tropheryma whipplei (strain TW08/27) (Whipple's bacillus)

Class: Amino-acid biosynthesis

Sub-pathway: S-adenosyl-L-methionine from L-methionine
Step 1 of 1: S-adenosylmethionine synthase, gene metK (TW409), UniProt Q83HT7, EC 2.5.1.6
  L-methionine + ATP + H2O = S-adenosyl-L-methionine + phosphate + diphosphate [RHEA:21080]
  Cofactors: Mg(2+), K(+)
  Location: Cytoplasm
  Evidence for the pathway: by sequence model
